CALM3 (calmodulin 3 (phosphorylase kinase, delta))
Signalling relations curated in SPIKE. Organism: Homo sapiens.

- Member of: CALM/PK (family)
- Interacts with: RELB (IP) [PMID 14743216]; RELA (IP) [PMID 14743216]; CRHR1 [PMID 15670850]; TBK1 (IP) [PMID 14743216]; CALD1 (IP) [PMID 16189514]; ESR2 (IP) [PMID 16189514]; KCNQ2 (IP) [PMID 16189514]; IQCN (Y2H) [PMID 16189514]; IKBKB (IP) [PMID 14743216]; CHUK (IP) [PMID 14743216]; GLP2R [PMID 15670850]; MAP3K3 (IP) [PMID 14743216]; MAP3K1 (IP) [PMID 14743216]; RIOK3 (IP) [PMID 17353931]; RIPK2 (IP) [PMID 14743216]; IKBKE (IP) [PMID 14743216]; SCTR [PMID 15670850]; MAP3K14 (IP) [PMID 14743216]; ADCYAP1R1 [PMID 15670850]; GP6 [PMID 12594225]; THOP1 [PMID 19614740]; MAP3K7 (IP) [PMID 14743216]; TCF4 (IP) [PMID 16189514]; HNF1A (IP) [PMID 17353931]; TANK (IP) [PMID 14743216]
- Interacts with: TNFRSF1A (IP) [PMID 14743216]; TNFRSF1B (IP) [PMID 14743216]; TRAF2 (IP) [PMID 14743216]; TRAF6 (IP) [PMID 14743216]; MRPL20 (Y2H) [PMID 16169070]; PINX1 (IP) [PMID 17353931]; TAB1 (IP) [PMID 14743216]; RCHY1 (IP) [PMID 17568776]; FKBP8 (IP) [PMID 15757646]; GLP1R [PMID 15670850]; NEUROD1 (IP) [PMID 16189514]; NFKB1 (IP) [PMID 14743216]; NFKB2 (IP) [PMID 14743216]; MYO10 [PMID 18570893]; PTH1R [PMID 15670850]; PTH2R [PMID 15670850]; RALA (Y2H) [PMID 12034722]; RALB (IP) [PMID 12034722, 16189514]; RAB3B (IP) [PMID 16189514]; TAB2 (IP) [PMID 14743216]; PPEF1 (IP) [PMID 16189514]; PPP3R1 (IP) [PMID 15757646]; RIPK3 (IP) [PMID 14743216]; YWHAZ [PMID 15161933]; VIPR1 [PMID 15670850]
- Interacts with: ACE2 (IP) [PMID 18070603]; IKBKG (IP) [PMID 14743216]; CALCR [PMID 15670850]; CAMK2A (IP) [PMID 17353931]; EDF1 (IP) [PMID 16189514]; TRADD (IP) [PMID 14743216]